# C1b-C2c:*-C6a:C1b+C4a-C1b+C2b; C4a-C2b:O4a+*-*+N1b:C1b-C2c
KEGG reaction class RC00575 (atom-type changes at the reaction centre, the different atoms and the matched atoms)

[Substrate-product pairs]
- Succinate semialdehyde / 2-(Acetamidomethylene)succinate

[Reactions]
- 2-(Acetamidomethylene)succinate + 2 H2O <=> Acetate + Succinate semialdehyde + Ammonia + CO2 (R01649)

[Pathways]
- Vitamin B6 metabolism (rn00750)
- Microbial metabolism in diverse environments (rn01120)

[Orthologs]
- 2-(acetamidomethylene)succinate hydrolase [EC:3.5.1.29] (K18614)
